GINsim logical model, repository saraper/Supplementary_material: IBD_logical_model

The logical model represents the behavior of intestinal epithelial cells during the chronic stage of inflammatory bowel disease in response to the main cytokines and pathogen related-entities present in the local environment. 

The main cytokines that account for the characteristic cytokine milieu are TNFa and IFNg (namely derived from Th1 cells), and IL-17 and IL-22 (namely derived from Th17 cells). Pathways activated by these cytokines are acquired from the psoKC (psoriatic keratinocyte) model created by Eirini Tsirvouli. 

Type I and III interferon signalling is also included in the model, where several of the IBD-associated genes are involved in these pathways (e.g. JAK2, TYK2, STAT1). Moreover, since microbial dysbiosis plays an important role in development and relapse of IBD, some bacterial components are added (LPS, PGN and MDP)  as inputs which triggers the activation of PPRs and their downstream pathways.


Species
- LPS: levels 0-1; fixed
- PGN: levels 0-1; fixed
- MDP: levels 0-1; fixed
- NOD2: levels 0-1. Nucleotide-binding oligomerization domain-containing protein 2
- TLR4: levels 0-1. Toll-like receptor 4
- TLR2: levels 0-1. Toll-like receptor 2
- ATG16L1: levels 0-1. Autophagy-related protein 16-1
- TLR3: levels 0-1. Toll-like receptor 3
- dsRNA: levels 0-1; fixed
- MYD88: levels 0-1. Myeloid differentiation primary response protein MyD88
- IRAK_complex: levels 0-1. complex:  Interleukin-1 receptor-associated kinase 1  Interleukin-1 receptor-associated kinase 4 Interleukin-1 receptor-associated kinase-like 2 Interleukin-1 receptor-associated kinase 3
- TRAF6: levels 0-1. TNF receptor-associated factor 6
- NFKB: levels 0-1. complex:  Nuclear factor NF-kappa-B p105 subunit Transcription factor p65
- TNF: levels 0-1. Tumor necrosis factor
- IL6: levels 0-1. Interleukin-6
- TICAM1: levels 0-1. TIR domain-containing adapter molecule 1
- TBK1: levels 0-1. Serine/threonine-protein kinase TBK1
- IRF_complex: levels 0-1. complex:  Interferon regulatory factor 3  Interferon regulatory factor 7
- IFNB: levels 0-1. Interferon beta
- IFNL1: levels 0-1. Interferon lambda-1
- IL12: levels 0-1. complex:  Interleukin-12 subunit alpha Interleukin-12 subunit beta
- IL23: levels 0-1. complex:  Interleukin-23 subunit alpha Interleukin-12 subunit beta
- TNFRSF1A: levels 0-1. Tumor necrosis factor receptor superfamily member 1A
- IKBKB: levels 0-1. Inhibitor of nuclear factor kappa-B kinase subunit beta
- TRADD: levels 0-1. Tumor necrosis factor receptor type 1-associated DEATH domain protein
- FADD: levels 0-1. FAS-associated death domain protein
- TRAF2: levels 0-1. TNF receptor-associated factor 2
- RIPK1: levels 0-1. Receptor-interacting serine/threonine-protein kinase 1
- TNF_e: levels 0-1; fixed. Tumor necrosis factor
- NFKBIA: levels 0-1. NF-kappa-B inhibitor alpha
- IL36A: levels 0-1. Interleukin-36 alpha
- IL1B: levels 0-1. Interleukin-1 beta
- IFNB_e: levels 0-1; fixed. Interferon beta
- IFNAR: levels 0-1. Interferon alpha/beta receptor  Interferon alpha/beta receptor 2
- JAK1_TYK2: levels 0-1. Tyrosine-protein kinase JAK1 Non-receptor tyrosine-protein kinase TYK2
- ISGF3: levels 0-1. Signal transducer and activator of transcription factor 1 Signal transducer and activator of transcription factor 2 Interferon regulatory factor 9
- ISG15: levels 0-1. Ubiquitin-like protein ISG15
- IL8: levels 0-1. Interleukin-8
- CXCL1: levels 0-1. Growth-regulated alpha protein
- CCL20: levels 0-1. C-C motif chemokine 20
- IL17_e: levels 0-1; fixed. Interleukin-17A
- IL17R: levels 0-1. Interleukin-17 Receptor A Interleukin-17 Receptor C
- TRAF3IP2: levels 0-1. TRAF3IP2/CIKS: E3 ubiquitin ligase TRAF3IP2
- TAK1: levels 0-1. TAK1/ M3K7: Mitogen-Activated Protein Kinase Kinase Kinase 7
- P38: levels 0-1. P38/MAPK14: Mitogen-activated protein kinase 14
- JNK1: levels 0-1. JNK1/ MAPK8: Mitogen-activated protein kinase 8
- AP1: levels 0-1. AP-1 transcription factor complex FOS-JUN
- STAT3: levels 0-1. Signal transducer and activator of transcription 3
- IL22_e: levels 0-1; fixed. Interleukin-22
- IL22R: levels 0-1. Interleukin-22 receptor subunit alpha-1 Interleukin-10 receptor subunit beta
- ROS: levels 0-1. Reactive oxygen species
- STAT1: levels 0-1. Signal transducer and activator of transcription 1-alpha/beta
- AKT: levels 0-1. AKT1: RAC-alpha serine/threonine-protein kinase AKT2: RAC-beta serine/threonine-protein kinase
- CASP8: levels 0-1. Caspase-8
- RIPK3: levels 0-1. Receptor-interacting serine/threonine-protein kinase 3
- PI3K: levels 0-1. PI3K/ PK3CD: Phosphatidylinositol 4,5-bisphosphate 3-kinase catalytic subunit delta isoform
- PTEN: levels 0-1. Phosphatidylinositol 3,4,5-trisphosphate 3-phosphatase and dual-specificity protein phosphatase PTEN
- PTPA: levels 0-1. Serine/threonine-protein phosphatase 2A activator
- IKBKG: levels 0-1. IKBKG/ NEMO: NF-kappa-B essential modulator
- SOCS3: levels 0-1. Suppressor of cytokine signaling 3
- FOXO3: levels 0-1. Forkhead box protein O3
- Flagellin: levels 0-1; fixed
- TLR5: levels 0-1. Toll-like receptor 5
- CREB1: levels 0-1. Cyclic AMP-responsive element-binding protein 1
- NOD1: levels 0-1. Nucleotide-binding oligomerization domain-containing protein 1
- iE_DAP: levels 0-1; fixed
- RIPK2: levels 0-1. Receptor-interacting serine/threonine-protein kinase 2
- COX2: levels 0-1. Cytochrome c oxidase subunit 2
- PGE2: levels 0-1
- DEFA6: levels 0-1. Defensin-6
- CAMP: levels 0-1. Cathelicidin antimicrobial peptide
- TNFAIP3: levels 0-1. TNFAIP3/TNFAP3:Tumor necrosis factor alpha-induced protein 3
- CXCL3: levels 0-1. C-X-C motif chemokine 3
- S100A8: levels 0-1. Protein S100-A8
- S100A9: levels 0-1. Protein S100-A9
- S100A12: levels 0-1. Protein S100-A12
- IFNA1_e: levels 0-1; fixed. Interferon alpha-1/13
- IFNG: levels 0-1. Interferon gamma
- IFNG_e: levels 0-1; fixed. Interferon gamma
- IFNGR: levels 0-1. complex:  Interferon gamma receptor 1 Interferon gamma receptor 2
- JAK1_JAK2: levels 0-1. Tyrosine-protein kinase JAK1 Tyrosine-protein kinase JAK2
- IFNA1: levels 0-1. Interferon alpha-1/13
- mTORC1: levels 0-1. mTORC1 complex
- TSC1: levels 0-1. Hamartin
- PPARG: levels 0-1. Peroxisome proliferator-activated receptor gamma
- BAD: levels 0-1. Bcl2-associated agonist of cell death
- CLDN2: levels 0-1. Claudin domain-containing protein 2
- CASP3: levels 0-1. Caspase-3
- IL1R: levels 0-1. complex:  Interleukin-1 receptor type 1 Interleukin-1 receptor accessory protein
- DEFA5: levels 0-1. Defensin alpha 5
- IL1b_e: levels 0-1; fixed. Interleukin-1 beta
- MHC_II: levels 0-1. peptide antigen assembly with MHC class II protein complex
- REG3A: levels 0-1. Regenerating islet-derived protein 3-alpha
- DUOX2: levels 0-1. Dual oxidase 2
- IDO1: levels 0-1. Indoleamine 2,3-dioxygenase 1
- LCN2: levels 0-1. LCN2/NGAL: Neutrophil gelatinase-associated lipocalin
- MMP7: levels 0-1. Matrilysin
- SAA2: levels 0-1. Serum amyloid A-2 protein
- CXCL9: levels 0-1. C-X-C motif chemokine 9
- Tollip: levels 0-1. Toll-interacting protein
- PTPN2: levels 0-1. Tyrosine-protein phosphatase non-receptor type 2
- IFNL1_e: levels 0-1; fixed. Interferon lambda-1
- IFNLR: levels 0-1. Interleukin-10 receptor subunit beta Interferon lambda receptor 1
- ISG20: levels 0-1. Interferon-stimulated gene 20 kDa protein
- IRF1: levels 0-1. Interferon regulatory factor 1
- CXCL10: levels 0-1. C-X-C motif chemokine 10

Logical rules
- NOD2: level 1 if MDP; otherwise 0
   inputs: MDP (activates)
- TLR4: level 1 if LPS; otherwise 0
   inputs: LPS (activates)
- TLR2: level 1 if PGN; otherwise 0
   inputs: PGN (activates)
- ATG16L1: level 1 if (NOD2 or NOD1) and not mTORC1; otherwise 0
   inputs: NOD2 (activates), mTORC1 (inhibits), NOD1 (activates)
- TLR3: level 1 if dsRNA; otherwise 0
   inputs: dsRNA (activates)
- MYD88: level 1 if TLR4 or TLR2 or TLR5 or IL1R; otherwise 0
   inputs: TLR2 (activates), IL1R (activates), TLR5 (activates), TLR4 (activates)
- IRAK_complex: level 1 if MYD88 and not Tollip; otherwise 0
   inputs: Tollip (inhibits), MYD88 (activates)
- TRAF6: level 1 if not TNFAIP3 and (IRAK_complex or TRAF3IP2 or TICAM1); otherwise 0
   inputs: IRAK_complex (activates), TNFAIP3 (inhibits), TICAM1 (activates), TRAF3IP2 (activates)
- NFKB: level 1 if not NFKBIA and not PPARG and IKBKB; otherwise 0
   inputs: IKBKB (activates), PPARG (inhibits), NFKBIA (inhibits)
- TNF: level 1 if NFKB or CREB1; otherwise 0
   inputs: NFKB (activates), CREB1 (activates)
- IL6: level 1 if NFKB or STAT1 or STAT3 or CREB1; otherwise 0
   inputs: NFKB (activates), CREB1 (activates), STAT3 (activates), STAT1 (activates)
- TICAM1: level 1 if TLR3; otherwise 0
   inputs: TLR3 (activates)
- TBK1: level 1 if TICAM1; otherwise 0
   inputs: TICAM1 (activates)
- IRF_complex: level 1 if TBK1; otherwise 0
   inputs: TBK1 (activates)
- IFNB: level 1 if IRF_complex or IRF1; otherwise 0
   inputs: IRF1 (activates), IRF_complex (activates)
- IFNL1: level 1 if IRF_complex; otherwise 0
   inputs: IRF_complex (activates)
- IL12: level 1 if NFKB; otherwise 0
   inputs: NFKB (activates)
- IL23: level 1 if NFKB; otherwise 0
   inputs: NFKB (activates)
- TNFRSF1A: level 1 if TNF_e; otherwise 0
   inputs: TNF_e (activates)
- IKBKB: level 1 if (TRAF2 and RIPK1) or AKT or IKBKG; otherwise 0
   inputs: TRAF2 (activates), IKBKG (activates), RIPK1 (activates), AKT (activates)
- TRADD: level 1 if TNFRSF1A; otherwise 0
   inputs: TNFRSF1A (activates)
- FADD: level 1 if TRADD; otherwise 0
   inputs: TRADD (activates)
- TRAF2: level 1 if TRADD; otherwise 0
   inputs: TRADD (activates)
- RIPK1: level 1 if FADD; otherwise 0
   inputs: FADD (activates), TRAF6 (activates)
- NFKBIA: level 1 if NFKB and not IKBKB; otherwise 0
   inputs: IKBKB (inhibits), NFKB (activates)
- IL36A: level 1 if NFKB or STAT1; otherwise 0
   inputs: NFKB (activates), STAT1 (activates)
- IL1B: level 1 if NFKB or AP1; otherwise 0
   inputs: NFKB (activates), AP1 (activates)
- IFNAR: level 1 if IFNB_e or IFNA1_e; otherwise 0
   inputs: IFNB_e (activates), IFNA1_e (activates)
- JAK1_TYK2: level 1 if (IL22R or IFNAR or IFNLR) and not PTPN2; otherwise 0
   inputs: IL22R (activates), IFNAR (activates), PTPN2 (inhibits), IFNLR (activates)
- ISGF3: level 1 if JAK1_TYK2; otherwise 0
   inputs: JAK1_TYK2 (activates)
- ISG15: level 1 if ISGF3; otherwise 0
   inputs: ISGF3 (activates)
- IL8: level 1 if NFKB or STAT3 or AP1; otherwise 0
   inputs: NFKB (activates), AP1 (activates), STAT3 (activates)
- CXCL1: level 1 if STAT3; otherwise 0
   inputs: STAT3 (activates)
- CCL20: level 1 if NFKB; otherwise 0
   inputs: NFKB (activates)
- IL17R: level 1 if IL17_e; otherwise 0
   inputs: IL17_e (activates)
- TRAF3IP2: level 1 if IL17R; otherwise 0
   inputs: IL17R (activates)
- TAK1: level 1 if TRAF6 or RIPK2 or (TRAF6 and RIPK1); otherwise 0
   inputs: RIPK2 (activates), RIPK1 (activates), TRAF6 (activates)
- P38: level 1 if JAK1_TYK2 or TAK1; otherwise 0
   inputs: JAK1_TYK2 (activates), TAK1 (activates)
- JNK1: level 1 if TAK1 or JAK1_TYK2; otherwise 0
   inputs: JAK1_TYK2 (activates), TAK1 (activates)
- AP1: level 1 if not PPARG and (P38 or JNK1); otherwise 0
   inputs: P38 (activates), PPARG (inhibits), JNK1 (activates)
- STAT3: level 1 if (mTORC1 or IL22R) and not PTPN2; otherwise 0
   inputs: IL22R (activates), mTORC1 (activates), PTPN2 (inhibits)
- IL22R: level 1 if IL22_e; otherwise 0
   inputs: IL22_e (activates)
- ROS: level 1 if DUOX2; otherwise 0
   inputs: DUOX2 (activates)
- STAT1: level 1 if (JAK1_TYK2 or JAK1_JAK2 or IL22R) and not PTPN2; otherwise 0
   inputs: JAK1_TYK2 (activates), IL22R (activates), JAK1_JAK2 (activates), PTPN2 (inhibits)
- AKT: level 1 if not PTPA and (PI3K or JAK1_TYK2); otherwise 0
   inputs: PI3K (activates), JAK1_TYK2 (activates), PTPA (inhibits)
- CASP8: level 1 if (TRADD and FADD) or STAT1; otherwise 0
   inputs: FADD (activates), TRADD (activates), STAT1 (activates)
- RIPK3: level 1 if RIPK1 and not CASP8; otherwise 0
   inputs: RIPK1 (activates), CASP8 (inhibits)
- PI3K: level 1 if not PTEN and (IL22R or IFNAR or IFNGR or ROS); otherwise 0
   inputs: PTEN (inhibits), IL22R (activates), IFNAR (activates), ROS (activates), IFNGR (activates)
- PTEN: level 1 if not ROS; otherwise 0
   inputs: ROS (inhibits)
- PTPA: level 1 if not ROS; otherwise 0
   inputs: ROS (inhibits)
- IKBKG: level 1 if TRAF6 or TAK1; otherwise 0
   inputs: TAK1 (activates), TRAF6 (activates)
- SOCS3: level 1 if STAT3 or STAT1; otherwise 0
   inputs: STAT3 (activates), STAT1 (activates)
- FOXO3: level 1 if not AKT; otherwise 0
   inputs: AKT (inhibits)
- TLR5: level 1 if Flagellin; otherwise 0
   inputs: Flagellin (activates)
- CREB1: level 1 if AKT; otherwise 0
   inputs: AKT (activates)
- NOD1: level 1 if iE_DAP; otherwise 0
   inputs: iE_DAP (activates)
- RIPK2: level 1 if (NOD1 or NOD2) and not TNFAIP3; otherwise 0
   inputs: NOD2 (activates), NOD1 (activates), TNFAIP3 (inhibits)
- COX2: level 1 if STAT3 or NFKB; otherwise 0
   inputs: NFKB (activates), STAT3 (activates)
- PGE2: level 1 if COX2; otherwise 0
   inputs: COX2 (activates)
- DEFA6: level 1 if NFKB or AP1; otherwise 0
   inputs: NFKB (activates), AP1 (activates)
- CAMP: level 1 if NFKB or AP1; otherwise 0
   inputs: NFKB (activates), AP1 (activates)
- TNFAIP3: level 1 if NFKB; otherwise 0
   inputs: NFKB (activates)
- CXCL3: level 1 if NFKB or STAT3; otherwise 0
   inputs: NFKB (activates), STAT3 (activates)
- S100A8: level 1 if STAT3; otherwise 0
   inputs: STAT3 (activates)
- S100A9: level 1 if STAT3; otherwise 0
   inputs: STAT3 (activates)
- S100A12: level 1 if STAT3; otherwise 0
   inputs: STAT3 (activates)
- IFNG: level 1 if STAT1; otherwise 0
   inputs: STAT1 (activates)
- IFNGR: level 1 if IFNG_e; otherwise 0
   inputs: IFNG_e (activates)
- JAK1_JAK2: level 1 if IFNGR and not SOCS3 and not PTPN2; otherwise 0
   inputs: SOCS3 (inhibits), PTPN2 (inhibits), IFNGR (activates)
- IFNA1: level 1 if IRF_complex or IRF1; otherwise 0
   inputs: IRF1 (activates), IRF_complex (activates)
- mTORC1: level 1 if AKT and not TSC1; otherwise 0
   inputs: AKT (activates), TSC1 (inhibits)
- BAD: level 1 if not AKT; otherwise 0
   inputs: AKT (inhibits)
- CLDN2: level 1 if STAT1 or STAT3; otherwise 0
   inputs: STAT3 (activates), STAT1 (activates)
- CASP3: level 1 if CASP8 or STAT1; otherwise 0
   inputs: CASP8 (activates), STAT1 (activates)
- IL1R: level 1 if IL1b_e; otherwise 0
   inputs: IL1b_e (activates)
- DEFA5: level 1 if NFKB or AP1; otherwise 0
   inputs: NFKB (activates), AP1 (activates)
- MHC_II: level 1 if STAT1; otherwise 0
   inputs: STAT1 (activates)
- REG3A: level 1 if NFKB or STAT3 or AP1; otherwise 0
   inputs: NFKB (activates), AP1 (activates), STAT3 (activates)
- DUOX2: level 1 if NFKB or STAT1; otherwise 0
   inputs: NFKB (activates), STAT1 (activates)
- IDO1: level 1 if NFKB or STAT1; otherwise 0
   inputs: NFKB (activates), STAT1 (activates)
- LCN2: level 1 if NFKB or STAT3; otherwise 0
   inputs: NFKB (activates), STAT3 (activates)
- MMP7: level 1 if NFKB; otherwise 0
   inputs: NFKB (activates)
- SAA2: level 1 if NFKB; otherwise 0
   inputs: NFKB (activates)
- CXCL9: level 1 if STAT1; otherwise 0
   inputs: STAT1 (activates)
- IFNLR: level 1 if IFNL1_e; otherwise 0
   inputs: IFNL1_e (activates)
- ISG20: level 1 if ISGF3; otherwise 0
   inputs: ISGF3 (activates)
- IRF1: level 1 if STAT1; otherwise 0
   inputs: STAT1 (activates)
- CXCL10: level 1 if STAT1; otherwise 0
   inputs: STAT1 (activates)